Ulk4 (MGI:MGI:1921622)
Organism: Mus musculus
Type: Gene Ontology causal activity model

Annotated activities:
- Ulk4 acts causally upstream of or within gene expression (input Olig2) [mutant phenotype: PMID 29034508]
- Ulk4 acts causally upstream of or within central nervous system myelination [mutant phenotype: PMID 29034508]
- Ulk4 acts causally upstream of or within regulation of JNK cascade [sequence orthology: GO_REF:0000008]
- Ulk4 acts causally upstream of or within brain development (occurs in subcommissural organ) [mutant phenotype: PMID 27445138]
- Ulk4 acts causally upstream of or within ventricular system development (results in development of lateral ventricle) [mutant phenotype: PMID 21746835]
- Ulk4 acts causally upstream of or within regulation of MAPK cascade [sequence orthology: GO_REF:0000008]
- Ulk4 acts causally upstream of or within cerebrospinal fluid circulation [mutant phenotype: PMID 27445138]
- Ulk4 acts causally upstream of or within neurogenesis (occurs in cerebral cortex) [mutant phenotype: PMID 27300315]
- Ulk4 acts causally upstream of or within brain development (occurs in cerebral aqueduct) [mutant phenotype: PMID 27445138]
- Ulk4 acts causally upstream of or within ventricular system development (results in development of 3rd ventricle) [mutant phenotype: PMID 21746835]
- Ulk4 acts causally upstream of or within epithelial cilium movement involved in extracellular fluid movement (occurs in nasal mucus; occurs in respiratory tract epithelial cell) [mutant phenotype: PMID 21746835]
- Ulk4 acts causally upstream of or within corpus callosum development [mutant phenotype: PMID 24284070]
- Ulk4 acts causally upstream of or within motile cilium assembly (occurs in respiratory tract epithelial cell; occurs in respiratory system epithelium) [mutant phenotype: PMID 21746835]
- Ulk4 acts causally upstream of or within axoneme assembly (occurs in ciliated epithelial cell) [mutant phenotype: PMID 27445138]
- Ulk4 acts causally upstream of or within gene expression (input Sox17) [mutant phenotype: PMID 29034508]
- Ulk4 acts causally upstream of or within microtubule cytoskeleton organization [sequence orthology: GO_REF:0000008]
- Ulk4 acts causally upstream of or within GABAergic neuron differentiation (occurs in basolateral amygdaloid nucleus) [mutant phenotype: PMID 29391390]
- Ulk4 acts causally upstream of or within GABAergic neuron differentiation (occurs in hippocampus) [mutant phenotype: PMID 29391390]
- Ulk4 acts causally upstream of or within epithelial cilium movement involved in extracellular fluid movement (occurs in middle ear) [mutant phenotype: PMID 21746835]
- Ulk4 acts causally upstream of or within regulation of p38MAPK cascade [sequence orthology: GO_REF:0000008]
- Ulk4 acts causally upstream of or within regulation of neuron migration [sequence orthology: GO_REF:0000008]
- Ulk4 acts causally upstream of or within neuronal stem cell division (occurs in brain) [mutant phenotype: PMID 27300315]
- Ulk4 acts causally upstream of or within epithelial cilium movement involved in extracellular fluid movement (occurs in lateral ventricle) [mutant phenotype: PMID 21746835]
- Ulk4 acts causally upstream of or within social behavior [mutant phenotype: PMID 29391390]
- Ulk4 acts causally upstream of or within regulation of neuron projection development [sequence orthology: GO_REF:0000008]
- Ulk4 acts causally upstream of or within adult behavior [mutant phenotype: PMID 29391390]
- Ulk4 acts causally upstream of or within epithelial cilium movement involved in extracellular fluid movement (occurs in 3rd ventricle) [mutant phenotype: PMID 21746835]
- Ulk4 acts causally upstream of or within protein kinase C deactivation [sequence orthology: GO_REF:0000008]
- Ulk4 acts causally upstream of or within neuroinflammatory response (occurs in corpus callosum) [mutant phenotype: PMID 29034508]
- Ulk4 acts causally upstream of or within gene expression (input Mbp) [mutant phenotype: PMID 29034508]
- Ulk4 acts causally upstream of or within gene expression (input Mog) [mutant phenotype: PMID 29034508]
- Ulk4 acts causally upstream of or within ciliary basal body organization (occurs in ciliated epithelial cell) [mutant phenotype: PMID 27445138]
Other statements:
- Ulk4 has no recorded location [no data found: GO_REF:0000015]